Pentose phosphate pathway in Phaeodactylum tricornutum CCAP 1055/1
Subsystem of iLB1027_lipid, a genome-scale metabolic model of Phaeodactylum tricornutum CCAP 1055/1. It holds 13 reactions and 12 genes.

- 6-Phospho-D-gluconate + NADP+ → CO2 + NADPH + D-Ribulose 5-phosphate in the chloroplast. 6-phosphogluconate dehydrogenase (EC 1.1.1.44, 1.1.1.351), encoded by PHATRDRAFT_26934.
- D-Glucose 6-phosphate + NADP+ → 6-phospho-D-glucono-1,5-lactone + H+ + NADPH in the cytosol. Glucose 6-phosphate dehydrogenase (EC 1.1.1.363, 1.1.1.49), encoded by Phatr3_EG02251.
- 6-phospho-D-glucono-1,5-lactone + H2O → 6-Phospho-D-gluconate + H+ in the cytosol. 6-phosphogluconolactonase (EC 3.1.1.31), encoded by PHATRDRAFT_8691.
- 6-Phospho-D-gluconate + NADP+ → CO2 + NADPH + D-Ribulose 5-phosphate in the cytosol. Phosphogluconate dehydrogenase (EC 1.1.1.44, 1.1.1.351), encoded by PHATRDRAFT_26934.
- D-Ribulose 5-phosphate ⇌ D-Xylulose 5-phosphate in the cytosol. Ribulose 5-phosphate 3-epimerase (EC 5.1.3.1), encoded by RPE2 [PHATRDRAFT_20015].
- Phosphate + D-Xylulose 5-phosphate → Acetyl phosphate + Glyceraldehyde 3-phosphate + H2O in the cytosol. Phosphoketolase (xylulose-5-phosphate utilizing), encoded by PHATRDRAFT_36257.
- Glyceraldehyde 3-phosphate + Sedoheptulose 7-phosphate ⇌ D-Erythrose 4-phosphate + D-Fructose 6-phosphate in the cytosol. Transaldolase (EC 2.2.1.2), encoded by PHATRDRAFT_28222.
- D-Erythrose 4-phosphate + D-Xylulose 5-phosphate ⇌ D-Fructose 6-phosphate + Glyceraldehyde 3-phosphate in the cytosol. Transketolase (EC 2.2.1.1), encoded by PHATRDRAFT_29260.
- D-Fructose 6-phosphate + Phosphate → Acetyl phosphate + D-Erythrose 4-phosphate + H2O in the cytosol. Phosphoketolase (fructose-6-phosphate utilizing), encoded by PHATRDRAFT_36257.
- Alpha-D-Ribose 5-phosphate + D-Xylulose 5-phosphate ⇌ Glyceraldehyde 3-phosphate + Sedoheptulose 7-phosphate in the cytosol. Transketolase (EC 2.2.1.1), encoded by PHATRDRAFT_29260.
- D-Erythrose 4-phosphate + D-Fructose 6-phosphate ⇌ Glyceraldehyde 3-phosphate + Sedoheptulose 7-phosphate in the chloroplast. Transaldolase (EC 2.2.1.2), encoded by PHATRDRAFT_16698 or FSA [PHATRDRAFT_20779].
- Alpha-D-Ribose 1-phosphate ⇌ Alpha-D-Ribose 5-phosphate in the cytosol. Phosphopentomutase (EC 5.4.2.7, 5.4.2.2), encoded by PHATRDRAFT_16571.
- ATP + Alpha-D-Ribose 5-phosphate → AMP + H+ + 5-Phospho-alpha-D-ribose 1-diphosphate in the cytosol. Phosphoribosylpyrophosphate synthetase (EC 2.7.6.1), encoded by PHATRDRAFT_9612 or Phatr3_EG02287.

Genes: PHATRDRAFT_9612, Phatr3_EG02287, PHATRDRAFT_36257, PHATRDRAFT_26934, Phatr3_EG02251, PHATRDRAFT_16698, FSA, PHATRDRAFT_28222, RPE2, PHATRDRAFT_29260, PHATRDRAFT_16571, PHATRDRAFT_8691